Pathway figure: Modular Schema of the Stress Response Network
Paper: Simulation of Cellular Energy Restriction in Quiescence (ERiQ)—A Theoretical Model for Aging. David Alfego, et al. Biology (Basel). 2017 Dec;6(4):44. PMC5745449, F1
Possible Homo sapiens genes, matched automatically to the figure's text: MTOR, PDC, MT-ATP8, PTEN, HIF1A

Caption: Modular Schema of the Stress Response Network. Integration of findings from the experimental Energy Restriction in Quiescence (ERiQ) model with knowledge of stress response signaling constitutes a comprehensive network. Autoregulatory loops (elliptic connectors) provide model stability and reject sudden perturbations. Substantial changes in the energetic state of the cell, such as a slow buildup of mitochondrial dysfunction, alter the activity of key signaling nodes involving energy stress sensors AMPK, PTEN and Sirtuins, responding to alterations in ATP, NADP and NAD+, respectively (dashed lines). The overall effect is a pro-survival phenotype comprising activation of the AKT pathway and transcription factor NF-κB, suppression of p53, and compensation of ATP production using glycolysis (dotted lines).
